A KEGG ortholog group

Functional classification:
* KEGG Orthology (KO) > Brite Hierarchies > Protein families: genetic information processing > Messenger RNA biogenesis
* KEGG Orthology (KO) > Brite Hierarchies > Protein families: genetic information processing > Spliceosome
* Messenger RNA biogenesis > Eukaryotic type > mRNA surveillance and transport factors > Factors involved in mRNA localization > Trans-acting binding proteins
* Spliceosome > Other splicing related proteins > Spliceosome associated proteins (SAPs) > Other SAPs

The ortholog described above: polypyrimidine tract-binding protein 1
KEGG ortholog K13218
Symbol: PTBP1, PTB

Genes in model organisms:
* Homo sapiens (human): PTBP1
* Mus musculus (house mouse): Ptbp1
* Drosophila melanogaster (fruit fly): heph
* Caenorhabditis elegans (nematode): ptb-1
* Rattus norvegicus (rat): Ptbp1
* Danio rerio (zebrafish): ptbp1b, ptbp1a

References:
* Oberstrass FC et al. Structure of PTB bound to RNA: specific binding and implications for splicing regulation. Science 309:2054-7 (2005) PMID:16179478
* Cheung HC et al. Splicing factors PTBP1 and PTBP2 promote proliferation and migration of glioma cell lines. Brain 132:2277-88 (2009) PMID:19506066
